Caption: The proposed model for Cck1 function. In our model, Cck1 regulates multiple downstream pathways and is essential for fungal virulence. Cck1 is regulated by glucose. It may participate in the phosphorylation of Fbp1 substrates to regulate cell integrity and fungal virulence. In addition, Cck1 may also play a more direct role in regulating Mpk1 signaling, or it regulates Mpk1 function via its target protein(s) in the Fbp1 pathway. Meanwhile, Cck1 also responds to stress signals and plays a role in the HOG pathway by regulating the phosphorylation of Hog1 protein and thus controls the cell adaptation to osmotic shock. Cck1 also regulates fungal mating, but its potential target(s) remains to be identified.
Paper: The Casein Kinase I Protein Cck1 Regulates Multiple Signaling Pathways and Is Essential for Cell Integrity and Fungal Virulence in Cryptococcus neoformans. Yina Wang, et al. Eukaryot Cell. 2011 Nov;10(11):1455-1464. PMC3209051, Fig. 9
Pathway figure: The proposed model for Cck1 function
